Ubiquinone biosynthesis in Hamiltonella defensa subsp. Acyrthosiphon pisum (strain 5AT)

Class: Cofactor biosynthesis

Member: Chorismate pyruvate-lyase, gene ubiC (HDEF_1632), UniProt C4K6Q1, EC 4.1.3.40
  chorismate = 4-hydroxybenzoate + pyruvate [RHEA:16505]
  Location: Cytoplasm
  Function: Removes the pyruvyl group from chorismate, with concomitant aromatization of the ring, to provide 4-hydroxybenzoate (4HB) for the ubiquinone pathway.
  Evidence for the pathway: by sequence model
Member: 3-octaprenyl-4-hydroxybenzoate carboxy-lyase, gene ubiD (HDEF_2109), UniProt C4K7Y1, EC 4.1.1.98
  a 4-hydroxy-3-(all-trans-polyprenyl)benzoate + H(+) = a 2-(all-trans-polyprenyl)phenol + CO2 [RHEA:41680]
  Cofactors: prenylated FMN, Mn(2+)
  Location: Cell membrane; Peripheral membrane protein
  Function: Catalyzes the decarboxylation of 3-octaprenyl-4-hydroxy benzoate to 2-octaprenylphenol, an intermediate step in ubiquinone biosynthesis.
  Evidence for the pathway: by sequence model
